# Modulator of drug activity B (mdaB, PA2580)

Organism: Pseudomonas aeruginosa PAO1
General function: Involved in coenzyme binding
Specific function: Specific function unknown

## Metabolites
2-Demethylmenaquinol 8; 2-Demethylmenaquinone 8; Hydrogen ion; Menaquinol 8; NADP; NADPH; Ubiquinol-8; Ubiquinone-8

## Gene Ontology
Function: binding; catalytic activity; coenzyme binding; cofactor binding; electron carrier activity; oxidoreductase activity